sodium arsenite (part 7 of 23)
Mus musculus, Comparative Toxicogenomics Database, MeSH C017947

- salvin inhibits the reaction [sodium arsenite results in increased expression of EHHADH mRNA] (PMID 35202923)
- Acetylcysteine inhibits the reaction [sodium arsenite results in increased expression of EIF2S1 protein] (PMID 21911445)
- EIF2S1 protein mutant form inhibits the reaction [sodium arsenite results in increased phosphorylation of EIF2S1 protein] (PMID 16330322)
- 2-(4-morpholinyl)-8-phenyl-4H-1-benzopyran-4-one inhibits the reaction [sodium arsenite results in increased phosphorylation of EIF4B protein] (PMID 21268130)
- EIF4B protein promotes the reaction [sodium arsenite results in increased expression of MYC mRNA] (PMID 21268130)
- EIF4B protein results in increased susceptibility to sodium arsenite (PMID 21268130)
- Sirolimus inhibits the reaction [sodium arsenite results in increased phosphorylation of EIF4B protein] (PMID 21268130)
- sodium arsenite promotes the reaction [ELAVL1 protein binds to TIA1 protein] (PMID 19765185)
- sodium arsenite promotes the reaction [ELAVL1 protein binds to TIAL1 protein] (PMID 19765185)
- [sodium arsenate co-treated with sodium arsenite co-treated with monomethylarsonic acid co-treated with Cacodylic Acid] results in increased expression of ELFN2 mRNA (PMID 34876320)
- [sodium arsenate co-treated with sodium arsenite co-treated with monomethylarsonic acid co-treated with Cacodylic Acid] results in increased expression of ENDOU mRNA (PMID 34876320)
- [[lead acetate results in increased abundance of Lead] co-treated with [sodium arsenite results in increased abundance of Arsenic]] results in decreased expression of ENO2 mRNA (PMID 38157908)
- [[lead acetate results in increased abundance of Lead] co-treated with [sodium arsenite results in increased abundance of Arsenic]] results in decreased expression of ENPP1 protein (PMID 38157908)
- [sodium arsenate co-treated with sodium arsenite co-treated with monomethylarsonic acid co-treated with Cacodylic Acid] results in decreased expression of EOMES mRNA (PMID 34876320)
- salvianolic acid A inhibits the reaction [[sodium arsenite results in increased abundance of Arsenic] which results in increased expression of EPAS1 protein] (PMID 37879473)
- [sodium arsenite results in increased abundance of Arsenic] which results in increased expression of EPAS1 protein (PMID 37879473)
- [sodium arsenate co-treated with sodium arsenite co-treated with monomethylarsonic acid co-treated with Cacodylic Acid] results in increased expression of EPM2A mRNA (PMID 34876320)
- [sodium arsenate co-treated with sodium arsenite co-treated with monomethylarsonic acid co-treated with Cacodylic Acid] results in decreased expression of EREG mRNA (PMID 34876320)
- Taurodeoxycholic Acid inhibits the reaction [sodium arsenite results in increased expression of ESPNL mRNA] (PMID 39232337)
- [Diethylstilbestrol co-treated with sodium arsenite] results in increased expression of ESR1 protein (PMID 16452187)
- [sodium arsenite co-treated with Diethylstilbestrol] results in increased expression of ESR1 mRNA (PMID 19665456)
- [sodium arsenite co-treated with Diethylstilbestrol] results in increased expression of ESR1 protein (PMID 16712894)
- [sodium arsenite co-treated with Tamoxifen] results in increased expression of ESR1 protein (PMID 16712894)
- [sodium arsenite co-treated with Tetradecanoylphorbol Acetate] results in increased expression of ESR1 mRNA (PMID 16368122)
- [sodium arsenite co-treated with Tetradecanoylphorbol Acetate] results in increased expression of ESR1 protein (PMID 16368122)
- Fulvestrant inhibits the reaction [sodium arsenite results in increased expression of ESR2 mRNA] (PMID 30684567)
- Fulvestrant inhibits the reaction [sodium arsenite results in increased expression of ESR2 protein] (PMID 30684567)
- [sodium arsenate co-treated with sodium arsenite co-treated with monomethylarsonic acid co-treated with Cacodylic Acid] results in decreased expression of ETNK2 mRNA (PMID 34876320)
- [sodium arsenate co-treated with sodium arsenite co-treated with monomethylarsonic acid co-treated with Cacodylic Acid] results in increased expression of ETS1 mRNA (PMID 34876320)
- [sodium arsenate co-treated with sodium arsenite co-treated with monomethylarsonic acid co-treated with Cacodylic Acid] results in decreased expression of EXPH5 mRNA (PMID 34876320)
- GSK-2816126 promotes the reaction [sodium arsenite results in increased expression of EZH1 mRNA] (PMID 35364107)
- GSK-2816126 promotes the reaction [sodium arsenite results in increased expression of EZH2 mRNA] (PMID 35364107)
- sodium arsenite inhibits the reaction [EZH2 protein binds to IL1A 5' UTR] (PMID 35364107)
- sodium arsenite inhibits the reaction [EZH2 protein binds to IL1B 5' UTR] (PMID 35364107)
- sodium arsenite inhibits the reaction [EZH2 protein binds to TNF 5' UTR] (PMID 35364107)
- sodium arsenite inhibits the reaction [EZH2 protein binds to TRP73 5' UTR] (PMID 35364107)
- [sodium arsenite results in increased susceptibility to [9,10-Dimethyl-1,2-benzanthracene co-treated with Tetradecanoylphorbol Acetate]] which results in increased expression of EZH2 protein (PMID 35364107)
- [sodium arsenite results in increased abundance of Arsenic] which results in increased secretion of F5 protein (PMID 37527016)
- [sodium arsenate co-treated with sodium arsenite co-treated with monomethylarsonic acid co-treated with Cacodylic Acid] results in increased expression of FABP1 mRNA (PMID 34876320)
- [sodium arsenate co-treated with sodium arsenite co-treated with monomethylarsonic acid co-treated with Cacodylic Acid] results in increased expression of FABP3 mRNA (PMID 34876320)
- [sodium arsenite results in increased abundance of Arsenic] which results in decreased expression of FABP3 mRNA (PMID 32045263)
- NFE2L2 protein affects the reaction [sodium arsenite results in decreased expression of FABP4 mRNA] (PMID 33933676)
- sodium arsenite inhibits the reaction [[INS1 protein co-treated with Dexamethasone] results in increased expression of FABP4 mRNA] (PMID 11812925)
- SQSTM1 protein affects the reaction [sodium arsenite results in decreased expression of FABP4 mRNA] (PMID 33933676)
- [Mercuric Chloride co-treated with sodium arsenite co-treated with Cadmium Chloride] results in increased expression of FADD protein (PMID 16421179)
- [sodium arsenate co-treated with sodium arsenite co-treated with monomethylarsonic acid co-treated with Cacodylic Acid] results in decreased expression of FAM151A mRNA (PMID 34876320)
- [sodium arsenate co-treated with sodium arsenite co-treated with monomethylarsonic acid co-treated with Cacodylic Acid] results in decreased expression of FAM161B mRNA (PMID 34876320)
- [sodium arsenate co-treated with sodium arsenite co-treated with monomethylarsonic acid co-treated with Cacodylic Acid] results in increased expression of FAM169B mRNA (PMID 34876320)
- Taurodeoxycholic Acid inhibits the reaction [sodium arsenite results in increased expression of FAM71D mRNA] (PMID 39232337)
- [sodium arsenate co-treated with sodium arsenite co-treated with monomethylarsonic acid co-treated with Cacodylic Acid] results in increased expression of FAM89A mRNA (PMID 34876320)
- [Mercuric Chloride co-treated with sodium arsenite co-treated with Cadmium Chloride] results in increased expression of FAS protein (PMID 16421179)
- salvin inhibits the reaction [sodium arsenite results in increased expression of FAS protein] (PMID 29854073)
- [sodium arsenite results in increased abundance of Arsenic] which results in decreased secretion of FBN1 protein (PMID 37527016)
- [sodium arsenate co-treated with sodium arsenite co-treated with monomethylarsonic acid co-treated with Cacodylic Acid] results in increased expression of FBP1 mRNA (PMID 34876320)
- [sodium arsenite results in increased abundance of Arsenic] which results in decreased expression of FBP2 mRNA (PMID 32045263)
- [sodium arsenate co-treated with sodium arsenite co-treated with monomethylarsonic acid co-treated with Cacodylic Acid] results in decreased expression of FBXL22 mRNA (PMID 34876320)
- [sodium arsenate co-treated with sodium arsenite co-treated with monomethylarsonic acid co-treated with Cacodylic Acid] results in decreased expression of FBXO24 mRNA (PMID 34876320)
- [sodium arsenate co-treated with sodium arsenite co-treated with monomethylarsonic acid co-treated with Cacodylic Acid] results in increased expression of FCER2A mRNA (PMID 34876320)
- [sodium arsenate co-treated with sodium arsenite co-treated with monomethylarsonic acid co-treated with Cacodylic Acid] results in increased expression of FCRL1 mRNA (PMID 34876320)
- [sodium arsenate co-treated with sodium arsenite co-treated with monomethylarsonic acid co-treated with Cacodylic Acid] results in increased expression of FCRLA mRNA (PMID 34876320)
- [sodium arsenate co-treated with sodium arsenite co-treated with monomethylarsonic acid co-treated with Cacodylic Acid] results in increased expression of FDFT1 mRNA (PMID 34876320)
- [sodium arsenate co-treated with sodium arsenite co-treated with monomethylarsonic acid co-treated with Cacodylic Acid] results in increased expression of FDPS mRNA (PMID 34876320)
- [sodium arsenate co-treated with sodium arsenite co-treated with monomethylarsonic acid co-treated with Cacodylic Acid] results in decreased expression of FER1L5 mRNA (PMID 34876320)
- [sodium arsenate co-treated with sodium arsenite co-treated with monomethylarsonic acid co-treated with Cacodylic Acid] results in increased expression of FFAR1 mRNA (PMID 34876320)
- [sodium arsenate co-treated with sodium arsenite co-treated with monomethylarsonic acid co-treated with Cacodylic Acid] results in decreased expression of FGF11 mRNA (PMID 34876320)
- salvin inhibits the reaction [sodium arsenite results in increased expression of FGF21 mRNA] (PMID 35202923)
- [sodium arsenate co-treated with sodium arsenite co-treated with monomethylarsonic acid co-treated with Cacodylic Acid] results in increased expression of FGFBP3 mRNA (PMID 34876320)
- [sodium arsenate co-treated with sodium arsenite co-treated with monomethylarsonic acid co-treated with Cacodylic Acid] results in increased expression of FGR mRNA (PMID 34876320)
- [sodium arsenate co-treated with sodium arsenite co-treated with monomethylarsonic acid co-treated with Cacodylic Acid] results in increased expression of FLACC1 mRNA (PMID 34876320)
- [sodium arsenate co-treated with sodium arsenite co-treated with monomethylarsonic acid co-treated with Cacodylic Acid] results in increased expression of FLI1 mRNA (PMID 34876320)
- [sodium arsenate co-treated with sodium arsenite co-treated with monomethylarsonic acid co-treated with Cacodylic Acid] results in increased expression of FLNC mRNA (PMID 34876320)
- [sodium arsenate co-treated with sodium arsenite co-treated with monomethylarsonic acid co-treated with Cacodylic Acid] results in increased expression of FLT3 mRNA (PMID 34876320)
- [sodium arsenite results in increased abundance of Arsenic] promotes the reaction [Dietary Fats results in increased expression of FN1 protein] (PMID 31238026)
- [[sodium arsenite results in increased abundance of Arsenic] which co-treated with Dietary Fats] results in increased expression of FN1 mRNA (PMID 31238026)
- [[sodium arsenite results in increased abundance of Arsenic] which co-treated with Dietary Fats] results in increased expression of FN1 protein (PMID 31238026)
- [sodium arsenite results in increased abundance of Arsenic] which results in increased expression of FN1 mRNA (PMID 31238026)
- [sodium arsenite results in increased abundance of Arsenic] which results in increased expression of FN1 protein (PMID 31238026)
- [sodium arsenate co-treated with sodium arsenite co-treated with monomethylarsonic acid co-treated with Cacodylic Acid] results in increased expression of FNDC10 mRNA (PMID 34876320)
- [sodium arsenate co-treated with sodium arsenite co-treated with monomethylarsonic acid co-treated with Cacodylic Acid] results in decreased expression of FOS mRNA (PMID 34876320)
- sodium arsenite results in increased activity of [JUN protein binds to FOS protein] (PMID 10910055)
- Palmitic Acid inhibits the reaction [sodium arsenite results in increased expression of FOSL2 mRNA] (PMID 34968464)
- sodium arsenite inhibits the reaction [Palmitic Acid results in increased expression of FOSL2 mRNA] (PMID 34968464)
- Glutathione affects the reaction [[sodium arsenite results in increased abundance of Arsenic] which affects the expression of FOXA2 mRNA] (PMID 36689145)
- Glutathione affects the reaction [[sodium arsenite results in increased abundance of Arsenic] which affects the expression of FOXA2 protein] (PMID 36689145)
- [sodium arsenite results in increased abundance of Arsenic] which affects the expression of FOXA2 mRNA (PMID 36689145)
- [sodium arsenite results in increased abundance of Arsenic] which affects the expression of FOXA2 protein (PMID 36689145)
- Palmitic Acid promotes the reaction [[sodium arsenite co-treated with 1-Methyl-3-isobutylxanthine co-treated with Dexamethasone co-treated with INS1 protein] results in decreased expression of FOXL2 mRNA] (PMID 34968464)
- [sodium arsenite co-treated with 1-Methyl-3-isobutylxanthine co-treated with Dexamethasone co-treated with INS1 protein] results in decreased expression of FOXL2 mRNA (PMID 34968464)
- sodium arsenite promotes the reaction [[Palmitic Acid co-treated with 1-Methyl-3-isobutylxanthine co-treated with Dexamethasone co-treated with INS1 protein] results in decreased expression of FOXL2 mRNA] (PMID 34968464)
- Palmitic Acid inhibits the reaction [sodium arsenite results in increased expression of FOXO1 mRNA] (PMID 34968464)
- [sodium arsenite co-treated with 1-Methyl-3-isobutylxanthine co-treated with Dexamethasone co-treated with INS1 protein] results in decreased expression of FOXO1 mRNA (PMID 34968464)
- [sodium arsenite co-treated with Palmitic Acid co-treated with 1-Methyl-3-isobutylxanthine co-treated with Dexamethasone co-treated with INS1 protein] results in decreased expression of FOXO1 mRNA (PMID 34968464)
- SIRT3 protein inhibits the reaction [sodium arsenite inhibits the reaction [FOXO3 protein binds to PPARGC1A promoter]] (PMID 25979314)
- SIRT3 protein inhibits the reaction [sodium arsenite inhibits the reaction [FOXO3 protein binds to SOD2 promoter]] (PMID 25979314)
- SIRT3 protein inhibits the reaction [sodium arsenite results in increased phosphorylation of and affects the localization of and results in decreased activity of FOXO3 protein] (PMID 25979314)
- sodium arsenite inhibits the reaction [FOXO3 protein binds to PPARGC1A promoter] (PMID 25979314)
- sodium arsenite inhibits the reaction [FOXO3 protein binds to SIRT3 protein] (PMID 25979314)
- sodium arsenite inhibits the reaction [FOXO3 protein binds to SOD2 promoter] (PMID 25979314)
- sodium arsenite results in increased phosphorylation of and affects the localization of and results in decreased activity of FOXO3 protein (PMID 25979314)
- Cyclosporine promotes the reaction [sodium arsenite results in increased expression of FOXP3 mRNA] (PMID 38653026)
- [sodium arsenite results in increased abundance of Arsenic] which results in decreased expression of FOXP3 mRNA (PMID 33148380, 39750044)
- [sodium arsenate co-treated with sodium arsenite co-treated with monomethylarsonic acid co-treated with Cacodylic Acid] results in decreased expression of FPR1 mRNA (PMID 34876320)
- [sodium arsenate co-treated with sodium arsenite co-treated with monomethylarsonic acid co-treated with Cacodylic Acid] results in increased expression of FSCN1 mRNA (PMID 34876320)
- Chlorogenic Acid inhibits the reaction [sodium arsenite results in decreased expression of FSHB protein] (PMID 33242462)
- HIPK2 protein promotes the reaction [sodium arsenite results in increased expression of FTH1 mRNA] (PMID 20980392)
- salvianolic acid A inhibits the reaction [[sodium arsenite results in increased abundance of Arsenic] which results in increased expression of FTH1 protein] (PMID 37879473)
- [sodium arsenite results in increased abundance of Arsenic] which results in increased expression of FTH1 protein (PMID 37879473)
- [sodium arsenate co-treated with sodium arsenite co-treated with monomethylarsonic acid co-treated with Cacodylic Acid] results in decreased expression of FUT1 mRNA (PMID 34876320)
- [Folic Acid co-treated with sodium arsenite] results in increased methylation of FZD10 mRNA (PMID 22959928)
- [lead acetate results in increased abundance of Lead] inhibits the reaction [[sodium arsenite results in increased abundance of Arsenic] which results in increased expression of FZD10 mRNA] (PMID 38157908)
- [sodium arsenite results in increased abundance of Arsenic] which results in increased expression of FZD10 mRNA (PMID 38157908)
- [Folic Acid co-treated with sodium arsenite] results in increased methylation of FZD5 mRNA (PMID 22959928)
- [Folic Acid co-treated with sodium arsenite] results in decreased methylation of FZD7 mRNA (PMID 22959928)
- [Folic Acid co-treated with sodium arsenite] results in decreased methylation of FZD8 mRNA (PMID 22959928)
- sodium arsenite promotes the reaction [G3BP1 protein binds to MYO5A protein] (PMID 39387926)
- Plant Extracts inhibits the reaction [[sodium arsenite results in increased abundance of Arsenic Trioxide] which results in decreased expression of G6PC1 protein] (PMID 32226249)
- [sodium arsenite results in increased abundance of Arsenic] which results in decreased expression of G6PC1 protein (PMID 32226249)
- Melatonin inhibits the reaction [sodium arsenite results in decreased expression of G6PD protein] (PMID 29763682)
- Plant Extracts inhibits the reaction [[sodium arsenite results in increased abundance of Arsenic Trioxide] which results in decreased expression of G6PD protein] (PMID 32226249)
- sodium arsenite inhibits the reaction [Sodium Fluoride results in decreased activity of G6PD protein] (PMID 19635623)
- [sodium arsenite results in increased abundance of Arsenic] which results in decreased expression of G6PD protein (PMID 32226249)
- Sodium Fluoride inhibits the reaction [sodium arsenite results in decreased activity of G6PD protein] (PMID 19635623)
- Vitamin E inhibits the reaction [sodium arsenite results in decreased activity of G6PD protein] (PMID 19635623)
- [sodium arsenite co-treated with Dietary Fats] results in increased expression of GABARAP mRNA (PMID 30097599)
- [sodium arsenite co-treated with Dietary Fats] results in increased expression of GABARAPL2 mRNA (PMID 30097599)
- GADD45A protein promotes the reaction [sodium arsenite results in increased cleavage of PARP1 protein] (PMID 16973625)
- JUN protein promotes the reaction [sodium arsenite results in increased expression of GADD45A protein] (PMID 16973625)
- MAPK8 protein promotes the reaction [sodium arsenite results in increased expression of GADD45A mRNA] (PMID 16973625)
- MAPK8 protein promotes the reaction [sodium arsenite results in increased expression of GADD45A protein] (PMID 16973625)
- MAPK9 protein promotes the reaction [sodium arsenite results in increased expression of GADD45A mRNA] (PMID 16973625)
- MAPK9 protein promotes the reaction [sodium arsenite results in increased expression of GADD45A protein] (PMID 16973625)
- NCL protein promotes the reaction [sodium arsenite results in increased expression of GADD45A protein] (PMID 25561743)
- SOD2 protein inhibits the reaction [sodium arsenite results in increased expression of GADD45A protein] (PMID 25561743)
- SOD2 protein inhibits the reaction [sodium arsenite results in increased stability of GADD45A mRNA] (PMID 25561743)
- [sodium arsenate co-treated with sodium arsenite co-treated with monomethylarsonic acid co-treated with Cacodylic Acid] results in decreased expression of GADD45A mRNA (PMID 34876320)
- sodium arsenite promotes the reaction [NCL protein modified form binds to and results in increased stability of GADD45A mRNA] (PMID 25561743)
- salvin inhibits the reaction [sodium arsenite results in decreased expression of GARRE1 mRNA] (PMID 35202923)
- sodium arsenite binds to and results in decreased activity of GATA2 protein (PMID 35961411)
- [sodium arsenite binds to GATA2 protein] which results in decreased abundance of Zinc (PMID 35961411)
- sodium arsenite inhibits the reaction [GATA2 protein binds to GATA2 enhancer] (PMID 35961411, 35961411)
- sodium arsenite inhibits the reaction [GATA2 protein binds to MLLT3 promoter] (PMID 35961411)
- sodium arsenite inhibits the reaction [GATA2 protein binds to PBX1 promoter] (PMID 35961411)
- sodium arsenite inhibits the reaction [GATA2 protein binds to RHAG promoter] (PMID 35961411)
- Curcumin inhibits the reaction [[sodium arsenite results in increased abundance of Arsenic] which results in increased expression of GATA3 mRNA] (PMID 39750044)
- Cyclosporine promotes the reaction [sodium arsenite results in increased expression of GATA3 mRNA] (PMID 38653026)
- mitoquinone inhibits the reaction [sodium arsenite results in increased expression of GATA3 mRNA] (PMID 38653026)
- [sodium arsenite results in increased abundance of Arsenic] which results in decreased expression of GATA3 mRNA (PMID 30889423, 33148380)
- [sodium arsenite results in increased abundance of Arsenic] which results in increased expression of GATA3 mRNA (PMID 39750044)
- [sodium arsenate co-treated with sodium arsenite co-treated with monomethylarsonic acid co-treated with Cacodylic Acid] results in increased expression of GBP4 mRNA (PMID 34876320)
- [sodium arsenate co-treated with sodium arsenite co-treated with monomethylarsonic acid co-treated with Cacodylic Acid] results in increased expression of GBP9 mRNA (PMID 34876320)
- [sodium arsenate co-treated with sodium arsenite co-treated with monomethylarsonic acid co-treated with Cacodylic Acid] results in decreased expression of GCH1 mRNA (PMID 34876320)
- Ascorbic Acid inhibits the reaction [sodium arsenite results in decreased expression of GCK mRNA] (PMID 38185084)
- Plant Extracts inhibits the reaction [[sodium arsenite results in increased abundance of Arsenic Trioxide] which results in decreased activity of GCK protein] (PMID 32226249)
- sodium arsenite inhibits the reaction [HNF4A protein binds to GCK promoter] (PMID 38185084)
- [sodium arsenite results in increased abundance of Arsenic] which results in decreased activity of GCK protein (PMID 32226249)
- Curcumin promotes the reaction [sodium arsenite results in increased expression of GCLC protein] (PMID 34272803, 38141737)
- SQSTM1 protein affects the reaction [sodium arsenite results in increased expression of GCLC mRNA] (PMID 33933676)
- Curcumin promotes the reaction [sodium arsenite results in increased expression of GCLM mRNA] (PMID 34272803)
- GCLM gene mutant form results in increased susceptibility to sodium arsenite (PMID 16014739)
- [sodium arsenate co-treated with sodium arsenite co-treated with monomethylarsonic acid co-treated with Cacodylic Acid] results in increased expression of GCSAM mRNA (PMID 34876320)
- [sodium arsenate co-treated with sodium arsenite co-treated with monomethylarsonic acid co-treated with Cacodylic Acid] results in increased expression of GDF15 mRNA (PMID 34876320)
- Folic Acid inhibits the reaction [sodium arsenite results in decreased expression of GFAP protein] (PMID 39720976)
- [sodium arsenate co-treated with sodium arsenite co-treated with monomethylarsonic acid co-treated with Cacodylic Acid] results in increased expression of GIMAP5 mRNA (PMID 34876320)
- [sodium arsenate co-treated with sodium arsenite co-treated with monomethylarsonic acid co-treated with Cacodylic Acid] results in increased expression of GIMAP6 mRNA (PMID 34876320)
- [sodium arsenate co-treated with sodium arsenite co-treated with monomethylarsonic acid co-treated with Cacodylic Acid] results in increased expression of GIMAP8 mRNA (PMID 34876320)
- [sodium arsenite results in increased abundance of Arsenic] which results in decreased expression of GK mRNA (PMID 32045263)
- [sodium arsenate co-treated with sodium arsenite co-treated with monomethylarsonic acid co-treated with Cacodylic Acid] results in increased expression of GLI1 mRNA (PMID 34876320)
- [sodium arsenite results in increased abundance of Arsenic] which results in decreased expression of GLI1 mRNA (PMID 35378173, 38310360)
- [sodium arsenate co-treated with sodium arsenite co-treated with monomethylarsonic acid co-treated with Cacodylic Acid] results in decreased expression of GLRB mRNA (PMID 34876320)
- [sodium arsenate co-treated with sodium arsenite co-treated with monomethylarsonic acid co-treated with Cacodylic Acid] results in increased expression of GNA15 mRNA (PMID 34876320)
- [Folic Acid co-treated with sodium arsenite] results in increased methylation of GNAS mRNA (PMID 22959928)
- [sodium arsenate co-treated with sodium arsenite co-treated with monomethylarsonic acid co-treated with Cacodylic Acid] results in increased expression of GNAT1 mRNA (PMID 34876320)
- A73025 inhibits the reaction [sodium arsenite results in increased secretion of GOT1 protein] (PMID 39653196)
- Melatonin inhibits the reaction [sodium arsenite results in increased activity of GOT1 protein] (PMID 39096306)
- [sodium arsenite co-treated with Cadmium Chloride co-treated with lead nitrate co-treated with Mercuric Chloride co-treated with chromium trioxide co-treated with chromium trioxide co-treated with manganese chloride co-treated with ferric chloride] results in increased expression of GOT1 protein (PMID 39414706)
- Taurodeoxycholic Acid inhibits the reaction [sodium arsenite results in increased activity of GOT1 protein] (PMID 39232337)
- [sodium arsenate co-treated with sodium arsenite co-treated with monomethylarsonic acid co-treated with Cacodylic Acid] results in increased expression of GPR132 mRNA (PMID 34876320)
- [sodium arsenate co-treated with sodium arsenite co-treated with monomethylarsonic acid co-treated with Cacodylic Acid] results in increased expression of GPR157 mRNA (PMID 34876320)
- [sodium arsenate co-treated with sodium arsenite co-treated with monomethylarsonic acid co-treated with Cacodylic Acid] results in decreased expression of GPR17 mRNA (PMID 34876320)
- [sodium arsenate co-treated with sodium arsenite co-treated with monomethylarsonic acid co-treated with Cacodylic Acid] results in increased expression of GPR174 mRNA (PMID 34876320)
- [sodium arsenate co-treated with sodium arsenite co-treated with monomethylarsonic acid co-treated with Cacodylic Acid] results in increased expression of GPR179 mRNA (PMID 34876320)
- [sodium arsenate co-treated with sodium arsenite co-treated with monomethylarsonic acid co-treated with Cacodylic Acid] results in increased expression of GPR18 mRNA (PMID 34876320)
- [sodium arsenate co-treated with sodium arsenite co-treated with monomethylarsonic acid co-treated with Cacodylic Acid] results in increased expression of GPR183 mRNA (PMID 34876320)
- [sodium arsenate co-treated with sodium arsenite co-treated with monomethylarsonic acid co-treated with Cacodylic Acid] results in increased expression of GPR34 mRNA (PMID 34876320)
- A73025 inhibits the reaction [sodium arsenite results in increased secretion of GPT protein] (PMID 39653196)
- Betaine inhibits the reaction [sodium arsenite results in increased activity of GPT protein] (PMID 36087182)
- Catechin inhibits the reaction [sodium arsenite results in increased activity of GPT protein] (PMID 39182636)
- ferulic acid inhibits the reaction [sodium arsenite results in increased activity of GPT protein] (PMID 37393015)
- Glutathione inhibits the reaction [[sodium arsenite results in increased abundance of Arsenic] which results in increased activity of GPT protein] (PMID 36689145)
- Melatonin inhibits the reaction [sodium arsenite results in increased activity of GPT protein] (PMID 39096306)
- mitoquinone inhibits the reaction [sodium arsenite results in increased expression of GPT protein] (PMID 38653026)
- [Polylactic Acid-Polyglycolic Acid Copolymer co-treated with andrographolide] inhibits the reaction [sodium arsenite results in increased activity of GPT protein] (PMID 26485141)
- salvin inhibits the reaction [sodium arsenite results in increased expression of GPT protein] (PMID 29854073, 35202923)
- [sodium arsenite co-treated with Cadmium Chloride co-treated with lead nitrate co-treated with Mercuric Chloride co-treated with chromium trioxide co-treated with chromium trioxide co-treated with manganese chloride co-treated with ferric chloride] results in increased expression of GPT protein (PMID 39414706)
- sodium arsenite promotes the reaction [Dietary Fats results in increased expression of GPT protein] (PMID 29387111, 29755549)
- [sodium arsenite results in increased abundance of Arsenic] which results in increased activity of GPT protein (PMID 36689145)
- Taurodeoxycholic Acid inhibits the reaction [sodium arsenite results in increased activity of GPT protein] (PMID 39232337)
- Chlorogenic Acid inhibits the reaction [sodium arsenite results in decreased expression of GPX1 mRNA] (PMID 33242462)
